WNT7A
Type: protein
Organism: Homo sapiens
Identifier: O00755
Protein name: Protein Wnt-7a

Curated causal relations that act on it:
- FN1/SDC4 (complex: FN1, SDC4) up-regulates WNT7A.
  Evidence (PMID 23290138): We found that binding of ECM glycoprotein Fibronectin (FN) to Sdc4 stimulates the ability of Wnt7a to induce the symmetric expansion of satellite stem cells
- hsa-miR-127-5p (microRNA) increases the expression of WNT7A by post transcriptional regulation.
  Evidence (PMID 30867752; Homo sapiens, HGC-27 cell): The results indicated that miR-127 inhibited GC progression by upregulating Wnt7a expression.
- SOSTDC1 (Sclerostin domain-containing protein 1) down-regulates the activity of WNT7A (indirect).
  Evidence (PMID 22829579; Mus musculus): Our laboratory identified an almost twofold upregulation of sclerostin domain-containing 1 (Sostdc1; also referred to as WISE, USAG-1, ectodin), a dual Bmp/Wnt inhibitor, in postnatal day (P)1 pancreata from transgenic mice misexpressing hepatocyte nuclear factor (Hnf)6 in islet endocrine cells.
- miR-370-3p (microRNA) represses the expression of WNT7A by post transcriptional regulation.
  Evidence (PMID 29549123; Homo sapiens, 5637 cell): Of note, the microRNA miR-370-3p directly repressed Wnt7a expression and thereby suppressed UBC cell invasion, which was partially restored by Wnt7a overexpression.